GPX8: pathway-derived functional interactions
Reactome functional interaction network. Organism: Homo sapiens.

GPX8 acts on [catalysis] P4HB.
GPX8 is functionally linked, without direction, to [same complex] ERO1A.